Possible Homo sapiens genes, matched automatically to the figure's text: ATF6, EGR1, ATF3

Caption: A putative scheme for ATF3-mediated regulation of ER stress-induced cancer chemokine expression. Actively proliferating cancer cells undergo detrimental conditions such as hypoxia and misfolded protein stress, leading to ER stress responses. As a central proinflammatory transcription factor, EGR-1 mediates ER stress-induced expression of cancer chemokines CXCL-1 and MCP-1. Preventive exposure to the dietary apigenin epigenetically suppresses EGR-1 induction via ATF3, which leads to reduced production of cancer chemokines, independently of the NF-κB signaling pathway. Mechanistically, apigenin potentiates ATF superinduction by promoting cytosolic translocation of HuR protein and subsequent stabilization of ATF3 transcript.
Paper: Activating Transcription Factor 3-mediated Chemo-intervention with Cancer Chemokines in a Noncanonical Pathway under Endoplasmic Reticulum Stress. Seong-Hwan Park, et al. J Biol Chem. 2014 Sep 26;289(39):27118-27133. PMC4175348, F11
Pathway figure: A putative scheme for ATF3-mediated regulation of ER stress-induced cancer chemokine expression
